Okadaic Acid
Canis lupus familiaris, Comparative Toxicogenomics Database, MeSH D019319

Interactions in context:
- ABCB1 protein results in increased transport of Okadaic Acid (PMID 24374049)
